A human disease entry

[Genes]
* SLC6A9 (solute carrier family 6 member 9)

[Pathways]
* Neuroactive ligand signaling (hsa04082)
* Synaptic vesicle cycle (hsa04721)

[Networks]
* Neuroactive ligand signaling (nt06544)

The disease described above: Glycine encephalopathy with normal serum glycine
KEGG disease H02419
Category: Inherited metabolic disorder

Glycine encephalopathy, also known as nonketotic hyperglycinemia (NKH), is characterized by severe neurologic dysfunctions. Recently, some individuals with NKH-like symptoms but lacking the typical elevation of serum glycine have been reported. They carry mutations in the SLC6A9 gene, that encodes glycine transporter (GLYT1). GLYT1 is located predominantly on astrocytes and is essential for the clearance of glycine from the extracellular space and termination of glycinergic neurotransmission.

[Classification]
* Human diseases in ICD-11 classification > 05 Endocrine, nutritional or metabolic diseases > Metabolic disorders > Inborn errors of metabolism > 5C50  Inborn errors of amino acid or other organic acid metabolism
* Pathway-based classification of diseases > Signal transduction > nt06544  Neuroactive ligand signaling

[Cross-references]
* ICD-11: 5C50.0
* OMIM: 617301

[References]
* Alfadhel M et al. Mutation in SLC6A9 encoding a glycine transporter causes a novel form of non-ketotic hyperglycinemia in humans. Hum Genet 135:1263-1268 (2016) doi:10.1007/s00439-016-1719-x
* Gomeza J et al. Inactivation of the glycine transporter 1 gene discloses vital role of glial glycine uptake in glycinergic inhibition. Neuron 40:785-96 (2003) doi:10.1016/s0896-6273(03)00672-x
* Kurolap A et al. Loss of Glycine Transporter 1 Causes a Subtype of Glycine Encephalopathy with Arthrogryposis and Mildly Elevated Cerebrospinal Fluid Glycine. Am J Hum Genet 99:1172-1180 (2016) doi:10.1016/j.ajhg.2016.09.004
